# Strictosamide <=> Pumiloside
KEGG reaction R08488

## Equation
Strictosamide <=> Pumiloside

## Compounds
  Pumiloside (C16723, C26H28N2O9)
  Strictosamide (C16724, C26H30N2O8)

## Substrate-product pairs
  Pumiloside / Strictosamide (RC02289)

## Pathways
  Biosynthesis of various alkaloids (map00996)

## Comment
  multi-step reaction
  incomplete reaction
